Reaction: 15,16-dihydrobiliverdin:ferredoxin oxidoreductase
KEGG reaction R05818

Equation
Biliverdin + Reduced ferredoxin <=> 15,16-Dihydrobiliverdin + Oxidized ferredoxin

Compounds
* Reduced ferredoxin (C00138)
* Oxidized ferredoxin (C00139)
* Biliverdin (C00500, C33H34N4O6)
* 15,16-Dihydrobiliverdin (C11630, C33H36N4O6)

Substrate-product pairs
* Biliverdin / 15,16-Dihydrobiliverdin (RC01474)

Pathways
* Porphyrin metabolism (map00860)
* Biosynthesis of secondary metabolites (map01110)

Enzymes
* 15,16-dihydrobiliverdin:ferredoxin oxidoreductase (EC 1.3.7.2)

Orthologs
* 15,16-dihydrobiliverdin:ferredoxin oxidoreductase (pebA, K05369)

Cross-references
* RHEA: 10171
